One subsystem of OptFlux repository model iCA1273, a genome-scale metabolic model of an organism that the file does not name: 41 reactions and 14 genes.

1. acyl CoA dehydrogenase octadecanoyl CoA
   FAD + Stearoyl CoA n C18 0CoA <=> FADH2 + trans Octadec 2 enoyl CoA  (cytosol)
   Genes: ECW_m0241

2. 3 hydroxyacyl CoA dehydratase 3 hydroxyoctadecanoyl CoA, EC 4.2.1.134, 4.2.1.17
   S 3 Hydroxyoctadecanoyl CoA <=> H2O + trans Octadec 2 enoyl CoA  (cytosol)
   Genes: ECW_m4146 or ECW_m2529

3. 3 hydroxyacyl CoA dehydratase 3 hydroxybutanoyl CoA, EC 4.2.1.150, 4.2.1.17, 4.2.1.55
   S 3 Hydroxybutanoyl CoA <=> Crotonoyl CoA + H2O  (cytosol)
   Genes: ECW_m4146 or ECW_m2529

4. acyl CoA dehydrogenase butanoyl CoA, EC 1.3.3.6, 1.3.8.1, 1.3.8.7
   Butanoyl CoA + FAD <=> Crotonoyl CoA + FADH2  (cytosol)
   Genes: ECW_m0241

5. 3 hydroxyacyl CoA dehydratase 3 hydroxyhexanoyl CoA, EC 4.2.1.17, 4.2.1.74
   S 3 Hydroxyhexanoyl CoA <=> H2O + trans Hex 2 enoyl CoA  (cytosol)
   Genes: ECW_m4146 or ECW_m2529

6. acyl CoA dehydrogenase hexanoyl CoA, EC 1.3.99.3
   FAD + Hexanoyl CoA n C6 0CoA <=> FADH2 + trans Hex 2 enoyl CoA  (cytosol)
   Genes: ECW_m0241

7. 3 hydroxyacyl CoA dehydratase 3 hydroxyoctanoyl CoA, EC 4.2.1.17, 4.2.1.74
   S 3 Hydroxyoctanoyl CoA <=> H2O + trans Oct 2 enoyl CoA  (cytosol)
   Genes: ECW_m2529 or ECW_m4146

8. acyl CoA dehydrogenase octanoyl CoA, EC 1.3.3.6, 1.3.8.7, 1.3.8.8
   FAD + Octanoyl CoA n C8 0CoA <=> FADH2 + trans Oct 2 enoyl CoA  (cytosol)
   Genes: ECW_m0241

9. 3 hydroxyacyl CoA dehydratase 3 hydroxydecanoyl CoA, EC 4.2.1.17, 4.2.1.74
   S 3 Hydroxydecanoyl CoA <=> trans Dec 2 enoyl CoA + H2O  (cytosol)
   Genes: ECW_m4146 or ECW_m2529

10. acyl CoA dehydrogenase decanoyl CoA, EC 1.3.99.3
   Decanoyl CoA n C10 0CoA + FAD <=> trans Dec 2 enoyl CoA + FADH2  (cytosol)
   Genes: ECW_m0241

11. 3 hydroxyacyl CoA dehydratase 3 hydroxydodecanoyl CoA, EC 4.2.1.17, 4.2.1.74
   S 3 Hydroxydodecanoyl CoA <=> trans Dodec 2 enoyl CoA + H2O  (cytosol)
   Genes: ECW_m4146 or ECW_m2529

12. acyl CoA dehydrogenase dodecanoyl CoA, EC 1.3.3.6, 1.3.8.7, 1.3.8.8
   Dodecanoyl CoA n C12 0CoA + FAD <=> trans Dodec 2 enoyl CoA + FADH2  (cytosol)
   Genes: ECW_m0241

13. 3 hydroxyacyl CoA dehydratase 3 hydroxytetradecanoyl CoA, EC 4.2.1.17, 4.2.1.74
   S 3 Hydroxytetradecanoyl CoA <=> H2O + trans Tetradec 2 enoyl CoA  (cytosol)
   Genes: ECW_m4146 or ECW_m2529

14. acyl CoA dehydrogenase tetradecanoyl CoA, EC 1.3.3.6, 1.3.8.7, 1.3.8.8
   FAD + Tetradecanoyl CoA n C14 0CoA <=> FADH2 + trans Tetradec 2 enoyl CoA  (cytosol)
   Genes: ECW_m0241

15. 3 hydroxyacyl CoA dehydratase 3 hydroxyhexadecanoyl CoA, EC 4.2.1.17, 4.2.1.74
   S 3 Hydroxyhexadecanoyl CoA <=> H2O + trans Hexadec 2 enoyl CoA  (cytosol)
   Genes: ECW_m4146 or ECW_m2529

16. acyl CoA dehydrogenase hexadecanoyl CoA, EC 1.3.3.6, 1.3.8.7, 1.3.8.8
   FAD + Palmitoyl CoA n C16 0CoA <=> FADH2 + trans Hexadec 2 enoyl CoA  (cytosol)
   Genes: ECW_m0241

17. 3 hydroxyacyl CoA dehydrogenase acetoacetyl CoA, EC 1.1.1.35
   S 3 Hydroxybutanoyl CoA + NAD+ => Acetoacetyl CoA + H+ + Nicotinamide adenine dinucleotide reduced  (cytosol)
   Genes: ECW_m4146 or ECW_m2529

18. 3 ketoacyl CoA thiolase, EC 2.3.1.9
   Acetoacetyl CoA + CoA => 2 Acetyl CoA  (cytosol)
   Genes: ECW_m2530 or ECW_m4145

19. acetyl CoA carboxylase, EC 6.4.1.2
   Acetyl CoA + ATP + Bicarbonate => ADP + H+ + Malonyl CoA + Phosphate  (cytosol)
   Genes: ECW_m0181 and ECW_m2505 and ECW_m3521 and ECW_m3522

20. Malonyl CoA ACP transacylase, EC 2.3.1.-, 2.3.1.0, 2.3.1.39
   acyl carrier protein + Malonyl CoA <=> CoA + Malonyl [acyl carrier protein]  (cytosol)
   Genes: ECW_m1202 and ECW_m1200

21. beta ketoacyl ACP synthase, EC 2.3.1.-, 2.3.1.179, 2.3.1.180
   Acetyl ACP + H+ + Malonyl [acyl carrier protein] => acyl carrier protein + Acetoacetyl ACP + CO2  (cytosol)
   Genes: ECW_m2512 or ECW_m1203

22. Acetyl CoA ACP transacylase, EC 2.3.1.-, 2.3.1.179, 2.3.1.180
   acyl carrier protein + Acetyl CoA <=> Acetyl ACP + CoA  (cytosol)
   Genes: ECW_m1202 and ECW_m1199

23. beta ketoacyl ACP synthase 2, EC 2.3.1.180
   Acetyl CoA + H+ + Malonyl [acyl carrier protein] => Acetoacetyl ACP + CO2 + CoA  (cytosol)
   Genes: ECW_m1199

24. Malonyl ACP decarboxylase, EC 2.3.1, 4.1.1.87
   H+ + Malonyl [acyl carrier protein] => Acetyl ACP + CO2  (cytosol)
   Genes: ECW_m2512

25. 3 hydroxyacyl CoA dehydrogenase 3 oxohexanoyl CoA, EC 1.1.1.211, 1.1.1.35
   S 3 Hydroxyhexanoyl CoA + NAD+ => 3 Oxohexanoyl CoA + H+ + Nicotinamide adenine dinucleotide reduced  (cytosol)
   Genes: ECW_m4146 or ECW_m2529

26. 3 ketoacyl CoA thiolase
   3 Oxohexanoyl CoA + CoA => Acetyl CoA + Butanoyl CoA  (cytosol)
   Genes: ECW_m4145 or ECW_m2530

27. 3 hydroxyacyl CoA dehydrogenase 3 oxooctanoyl CoA, EC 1.1.1.211, 1.1.1.35
   S 3 Hydroxyoctanoyl CoA + NAD+ => 3 Oxooctanoyl CoA + H+ + Nicotinamide adenine dinucleotide reduced  (cytosol)
   Genes: ECW_m2529 or ECW_m4146

28. 3 ketoacyl CoA thiolase
   3 Oxooctanoyl CoA + CoA => Acetyl CoA + Hexanoyl CoA n C6 0CoA  (cytosol)
   Genes: ECW_m2530 or ECW_m4145

29. 3 hydroxyacyl CoA dehydrogenase 3 oxodecanoyl CoA, EC 1.1.1.211, 1.1.1.35
   S 3 Hydroxydecanoyl CoA + NAD+ => 3 Oxodecanoyl CoA + H+ + Nicotinamide adenine dinucleotide reduced  (cytosol)
   Genes: ECW_m4146 or ECW_m2529

30. 3 ketoacyl CoA thiolase
   3 Oxodecanoyl CoA + CoA => Acetyl CoA + Octanoyl CoA n C8 0CoA  (cytosol)
   Genes: ECW_m2530 or ECW_m4145

31. 3 hydroxyacyl CoA dehydrogenase 3 oxododecanoyl CoA, EC 1.1.1.211, 1.1.1.35
   S 3 Hydroxydodecanoyl CoA + NAD+ => 3 Oxododecanoyl CoA + H+ + Nicotinamide adenine dinucleotide reduced  (cytosol)
   Genes: ECW_m4146 or ECW_m2529

32. 3 ketoacyl CoA thiolase
   3 Oxododecanoyl CoA + CoA => Acetyl CoA + Decanoyl CoA n C10 0CoA  (cytosol)
   Genes: ECW_m2530 or ECW_m4145

33. 3 hydroxyacyl CoA dehydrogenase 3 oxotetradecanoyl CoA, EC 1.1.1.211, 1.1.1.35
   S 3 Hydroxytetradecanoyl CoA + NAD+ => 3 Oxotetradecanoyl CoA + H+ + Nicotinamide adenine dinucleotide reduced  (cytosol)
   Genes: ECW_m4146 or ECW_m2529

34. 3 ketoacyl CoA thiolase
   3 Oxotetradecanoyl CoA + CoA => Acetyl CoA + Dodecanoyl CoA n C12 0CoA  (cytosol)
   Genes: ECW_m4145 or ECW_m2530

35. 3 hydroxyacyl CoA dehydrogenase 3 oxohexadecanoyl CoA, EC 1.1.1.211, 1.1.1.35
   S 3 Hydroxyhexadecanoyl CoA + NAD+ => 3 Oxohexadecanoyl CoA + H+ + Nicotinamide adenine dinucleotide reduced  (cytosol)
   Genes: ECW_m4146 or ECW_m2529

36. 3 ketoacyl CoA thiolase
   3 Oxohexadecanoyl CoA + CoA => Acetyl CoA + Tetradecanoyl CoA n C14 0CoA  (cytosol)
   Genes: ECW_m4145 or ECW_m2530

37. 3 hydroxyacyl CoA dehydrogenase 3 oxooctadecanoyl CoA, EC 1.1.1.35
   S 3 Hydroxyoctadecanoyl CoA + NAD+ => 3 Oxooctadecanoyl CoA + H+ + Nicotinamide adenine dinucleotide reduced  (cytosol)
   Genes: ECW_m4146 or ECW_m2529

38. 3 ketoacyl CoA thiolase
   3 Oxooctadecanoyl CoA + CoA => Acetyl CoA + Palmitoyl CoA n C16 0CoA  (cytosol)
   Genes: ECW_m4145 or ECW_m2530

39. hexadecenoyl coa cis trans isomerization
   Hexadecenoyl CoA n C16 1CoA => trans Hexadec 2 enoyl CoA  (cytosol)
   Genes: ECW_m4146

40. Octadecenoyl coa cis trans isomerization
   Octadecenoyl CoA n C18 1CoA => trans Octadec 2 enoyl CoA  (cytosol)
   Genes: ECW_m4146

41. tetradecenoyl coa cis trans isomerization
   Tetradecenoyl CoA n C14 1CoA => trans Tetradec 2 enoyl CoA  (cytosol)
   Genes: ECW_m4146

Genes: ECW_m0181, ECW_m2505, ECW_m3521, ECW_m3522, ECW_m0241, ECW_m1202, ECW_m1199, ECW_m4146, ECW_m2529, ECW_m2512, ECW_m1203, ECW_m2530, ECW_m4145, ECW_m1200

Subsystem: Membrane Lipid Metabolism